Reaction: D-glucose (MNXM1364061) + D-glucopyranose 1-phosphate (MNXM1364212) = D-cellobiose (MNXM726888) + phosphate (MNXM9)
Mass and charge balanced.

The same reaction in each source database:
- BiGG: D-Glucose 1-phosphate + D-Glucose = Phosphate + Cellobiose

Names: Cellobiose phosphorylase; cellobiose phosphorylase
EC numbers: 2.4.1.20 (cellobiose phosphorylase)
Source identifiers: BiGG CEPA
MetaNetX MNXR151169
